Organism: Rattus norvegicus

Ligands in cell-cell communication lists:
- Il1f10: listed by ConnectomeDB2025; inferred from the human pair; PMID 26892022
- Ptprd: listed by ConnectomeDB2025; PMID 21926414, 25908590

Receptor: Il1rapl1
Protein name: Interleukin-1 receptor accessory protein-like 1